References for The Bisindole-based Anion Antiporter (BbAA) Family (TC 2.B.123)
============================================================

Salunke, S.B., S.N. Save, N.J. Roy, R. Naorem, S. Sharma, and P. Talukdar. (2024). Bisindole-based small molecules as transmembrane anion transporters and potential anticancer agents. Org Biomol Chem 22: 4987-4992.